Curated model of A. baumannii ATCC 19606 (BioModels MODEL2406250008): Fatty acid biosynthesis (undecanoic acid; c11:0)
Organism: Acinetobacter baumannii ATCC 19606 = CIP 70.34 = JCM 6841
1 reaction and 8 genes.

reaction | equation | compartment | EC | gene rule | PMID
synthesis of undecanoyl-[acyl-carrier protein] | Propanoyl-[acyl-carrier protein] + 4 Malonyl-[acyl-carrier protein] + 8 NADPH -> 8 NADP+ + Undecanoyl-[acyl-carrier protein] + 4 CO2 + 4 Acyl-carrier protein | cytoplasm | 1.1.1.100, 1.3.1.9, 2.3.1.41, 2.3.1.180, 4.2.1.- | PROKKA_03462 and PROKKA_00604 and (PROKKA_03267 or PROKKA_02588 or PROKKA_02772 or PROKKA_00377) and PROKKA_00091 and PROKKA_02657 | -